# flavonol-3-O-triglucoside O-coumaroyltransferase
EC 2.3.1.173
Class: Transferases > Acyltransferases > Transferring groups other than aminoacyl groups
Systematic name: 4-coumaroyl-CoA:flavonol 3-O-[beta-D-glucosyl-(1->2)-beta-D-glucosyl-(1->2)-beta-D-glucoside] 6'''-O-4-coumaroyltransferase
Also called: 4-coumaroyl-CoA:flavonol-3-O-[beta-D-glucosyl-(1->2)-beta-D-glucoside] 6'''-O-4-coumaroyltransferase (incorrect)

## Reaction
4-coumaroyl-CoA + a flavonol 3-O-[beta-D-glucosyl-(1->2)-beta-D-glucosyl-(1->2)-beta-D-glucoside] = CoA + a flavonol 3-O-[6-(4-coumaroyl)-beta-D-glucosyl-(1->2)-beta-D-glucosyl-(1->2)-beta-D-glucoside]

## Reactions in KEGG
Kaempferol 3-sophorotrioside + p-Coumaroyl-CoA <=> Kaempferol 3-O-[6-(4-coumaroyl)-beta-D-glucosyl-(1->2)-beta-D-glucosyl-(1->2)-beta-D-glucoside] + CoA (R06806)

## Substrates
4-coumaroyl-CoA; flavonol 3-O-beta-D-glucosyl-(1->2)-beta-D-glucosyl-(1->2)-beta-D-glucoside

## Products
CoA; flavonol 3-O-[6-(4-coumaroyl)-beta-D-glucosyl-(1->2)-beta-D-glucosyl-(1->2)-beta-D-glucoside]

## Pathways
Flavone and flavonol biosynthesis (map00944)
Biosynthesis of secondary metabolites (map01110)

## Comment
Acylates kaempferol 3-O-triglucoside on the terminal glucosyl unit, almost certainly at C-6.

## History
EC 2.3.1.173 created 2004

## References
Saylor MH and Mansell RL. Hydroxycinnamoyl: coenzyme A transferase involved in the biosynthesis of kaempferol-3-(p-coumaroyl triglucoside) in Pisum sativum. Z Naturforsch [C] 32:764-8 (1977) PMID:145116
